TGF-ß signaling pathway
Bone morphogenetic protein-7 upregulates genes associated with osteoblast differentiation, including collagen I, Sp7 and IBSP in gingiva-derived stem cells. Hyunjin Lee, et al. Exp Ther Med. 2019 Oct;18(4):2867-2876. PMC6755424, F7

Text mining of the figure suggests these Homo sapiens genes: BAMBI, SMAD4, IFNG, RBX1, CUL1, SKP1, THBS1, TGFBR1, RHOA, FST, NODAL, TNF
Text mining of the figure suggests these Mus musculus genes: Bambi, Smad4, ras, Ifng, Rbx1, Cul1, Skp1, tp, Thbs1, Tgfbr1, tu, Rhoa, Fst, Nodal, Tnf, Myc, Smad2, Smad3
